Organism: Homo sapiens
Source: PanglaoDB, cell type

Members (89):
ACTA1, ACTC1, ACTN2, ACTN3, ADAM12, ANKRD1, ANKRD2, ARHGAP26, CAPZA3, CAV3, CDH15, CHODL, CKM, CLOCK, CMKLR1, CXCR4, DES, DLL1, DMD, DOCK1, DOCK5, EDN1, ENO3, FHL2, FLNC, GATA4, GATA5, IL4, IL4R, IQSEC1, ITGA3, ITGA7, LAMA2, LAMB1, LDB1, LDB3, MEF2A, MEF2B, MEF2D, MMP2, MMP9, MRC1, MSTN, MYF5, MYF6, MYH1, MYH14, MYH4, MYH7, MYH8
MYL1, MYL11, MYOD1, MYOG, MYOZ1, NBR1, NEB, NID1, NID2, NOTCH3, NPHS1, NPPA, NPPB, PAX3, PAX7, PLD1, POPDC2, PRKCQ, PTGIR, PTK2, PXN, PYGM, SIX1, SIX4, SULF1, TCAP, THBS4, TMOD4, TNNC1, TNNC2, TNNI1, TNNI2, TNNT1, TNNT3, TPM2, TRIO, TTN, WASHC1, WIPF1

Category: Myocytes